Androsterone
Oryctolagus cuniculus, Comparative Toxicogenomics Database, MeSH D000738

Interactions in context:
- DHRS11 protein results in increased reduction of Androsterone (PMID 30926317)
